superpathway of lipopolysaccharide biosynthesis (LPSSYN-PWY)

Organism: Pseudomonas aeruginosa PAO1
Source: PAMDB

Proteins:
Lipid-A-disaccharide synthase (lpxB, PA3643); Tetraacyldisaccharide 4'-kinase (lpxK, PA2981); conserved hypothetical protein (PA1792); UDP-3-O-[3-hydroxymyristoyl] glucosamine N-acyltransferase (lpxD, PA3646); UDP-3-O-[3-hydroxymyristoyl] N-acetylglucosamine deacetylase (lpxC, PA4406); Acyl-[acyl-carrier-protein]--UDP-N-acetylglucosamine O-acyltransferase (lpxA, PA3644); 3-deoxy-manno-octulosonate cytidylyltransferase (kdsB, PA2979); 2-dehydro-3-deoxyphosphooctonate aldolase (kdsA, PA3636); Arabinose 5-phosphate isomerase (kdsD, PA4457); 3-deoxy-D-manno-octulosonic-acid transferase (waaA, PA4988); probable lauroyl acyltransferase (PA3242); 2-OH-lauroyltransferase (PA0011); Lipopolysaccharide heptosyltransferase 1 (rfaC, PA5011)

Metabolites:
lipid+A-core; galactosyl-(glucosyl)3-(heptosyl)3-Kdo2-lipid+A-bisphosphate; galactosyl-(glucosyl)2-(heptosyl)3-Kdo2-lipid+A-bisphosphate; UDP-alpha-D-galactose; galactosyl-glucosyl-(heptosyl)3-Kdo2-lipid+A-bisphosphate; glucosyl-(heptosyl)3-Kdo2-lipid+A-bisphosphate; glucosyl-(heptosyl)3-Kdo2-lipid+A-phosphate; glucosyl-(heptosyl)2-Kdo2-lipid+A-phosphate; UDP-alpha-D-glucose; glucosyl-(heptosyl)2-Kdo2-lipid+A; (heptosyl)2-Kdo2-lipid+A; ADP-L-glycero-beta-D-manno-heptose; heptosyl-Kdo2-lipid+A; (KDO)2-lipid+A; (KDO)2-(lauroyl)-lipid+IVA; alpha-Kdo-(2-%3e4)-alpha-Kdo-(2-%3e6)-lipid+IVA; alpha-Kdo-(2-%3e6)-lipid+IVA; CMP; D-ribulose+5-phosphate; phosphoenolpyruvate; D-arabinose+5-phosphate; 3-deoxy-D-manno-octulosonate+8-phosphate; phosphate; CTP; 3-deoxy-D-manno-octulosonate; CMP-3-deoxy-D-manno-octulosonate; diphosphate; UDP-N-acetyl-alpha-D-glucosamine; UDP-3-O-%5b(3R)-3-hydroxymyristoyl%5d-N-acetyl-alpha-D-glucosamine; acetate; UDP-3-O-(3-hydroxymyristoyl)-alpha-D-glucosamine; H2O; UMP; ATP; lipid+IVA; ADP; UDP-2,3-bis%5bO-(3R)-3-hydroxymyristoyl%5d-alpha-D-glucosamine; 2,3-bis%5b(3R)-3-hydroxymyristoyl%5d-alpha-D-glucosaminyl+1-phosphate; H+; lipid+A+disaccharide; UDP